Equation: phylloquinol + [protein]-disulfide = phylloquinone + [protein]-dithiol
Left side:
- phylloquinol [phyllohydroquinone]: CHEBI:28433; formula C31H48O2, charge 0; SMILES C/C(=C\Cc1c(C)c(O)c2ccccc2c1O)CCC[C@H](C)CCC[C@H](C)CCCC(C)C
- [protein]-disulfide: GENERIC:10593; reactive part L-cystine residue (CHEBI:50058)
Right side:
- phylloquinone: CHEBI:18067; formula C31H46O2, charge 0; SMILES CC1=C(C/C=C(\C)CCC[C@H](C)CCC[C@H](C)CCCC(C)C)C(=O)c2ccccc2C1=O
- [protein]-dithiol: GENERIC:10594; reactive part L-cysteine residue (CHEBI:29950, position C1); reactive part L-cysteine residue (CHEBI:29950, position C2)
Reaction SMILES (left to right): C/C(=C\CC1=C(C)\C(O)=C2\C=CC=C\C2=C\1O)CCC[C@H](C)CCC[C@H](C)CCCC(C)C.*N[C@@H](CSSC[C@H](N*)C(*)=O)C(*)=O>>CC1=C(C/C=C(\C)CCC[C@H](C)CCC[C@H](C)CCCC(C)C)C(=O)C2=C(/C=C\C=C/2)C1=O.*N[C@@H](CS)C(*)=O.*N[C@@H](CS)C(*)=O
Status: approved, chemically balanced.

Enzymes curated in Swiss-Prot (8 proteins, 5 organisms):
- Homo sapiens (Human): VKORC1L1 (Q8N0U8; physiological direction right-to-left; experimental; PMID:21367861, PMID:23928358, PMID:24532791); VKORC1 (Q9BQB6; physiological direction right-to-left; experimental; PMID:15879509, PMID:16270630, PMID:20978134, PMID:22923610, PMID:33154105)
- Mus musculus (Mouse): Vkorc1l1 (Q6TEK5; experimental; PMID:23928358); Vkorc1 (Q9CRC0; physiological direction right-to-left; experimental; PMID:15879509)
- Rattus norvegicus (Rat): Vkorc1l1 (Q6TEK3; experimental; PMID:23928358); Vkorc1 (Q6TEK4; physiological direction right-to-left; experimental; PMID:15640149, PMID:23772386, PMID:23928358)
- Takifugu rubripes (Japanese pufferfish) (Fugu rubripes): vkorc1l1 (Q6TEK8; physiological direction right-to-left; experimental; PMID:33154105)
- Bos taurus (Bovine): VKORC1 (Q6B4J2; physiological direction right-to-left; by similarity)

Literature: PMID:16677080, PMID:24532791, PMID:23928358, PMID:23772386, PMID:23618698, PMID:15640149, PMID:22923610, PMID:16270630, PMID:17182266, PMID:646989, PMID:6733086, PMID:15879509, PMID:20978134, PMID:3857611

Enzyme classification: EC 1.17.4.4, vitamin-K-epoxide reductase (warfarin-sensitive)
Gene Ontology function: GO:0047057 vitamin-K-epoxide reductase (warfarin-sensitive) activity
Cross-references: MetaCyc RXN-19672
Rhea entry RHEA:57744.
